Complex: TIM8A-TIM13 mitochondrial intermembrane space protein transporter complex
Organism: Homo sapiens
Complex Portal accession: CPX-6131
Assembly: Heterohexamer

Facilitates transport of hydrophobic precursors of a distinct subgroup of inner membrane proteins through the aqueous intermembrane space as they exit the TOM40 channel complex (CPX-6121) in the outer membrane. Functions as a chaperone to maintain the hydrophobic membrane proteins in an import competent state and escort substrates to the TIM22 insertion complex (CPX-6124), which mediates protein insertion into the membrane. Loss-of-function mutations in the DDP1/TIMM8A gene can cause the Mohr-Tranebjaerg syndrome.

Gene Ontology: mitochondrial intermembrane space protein transporter complex (GO:0042719); mitochondrial intermembrane space (GO:0005758); protein insertion into mitochondrial inner membrane (GO:0045039); Tim8-Tim13 complex (GO:7770104)

Components:
TIMM8A (Mitochondrial import inner membrane translocase subunit Tim8 A, UniProt O60220), 3 copies
TIMM13 (Mitochondrial import inner membrane translocase subunit Tim13, UniProt Q9Y5L4), 3 copies

Disease: Mohr-Tranebjaerg syndrome [Orphanet:52368]: An X-linked recessive disorder characterized by postlingual sensorineural deafness with onset in early childhood, dystonia, spasticity, dysphagia, mental deterioration, paranoia and cortical blindness.
Evidence: physical interaction evidence used in manual assertion (ECO:0000353); intact:EBI-25819983